Human-GEM: Leukotriene metabolism (part 1 of 2)
Organism: Homo sapiens
170 reactions and 175 genes.

1. (7E,9E,11Z,14Z)-(5S,6S)-5,6-Epoxyicosa-7,9,11,14-tetraenoate hydrolase, EC 3.3.2.6, 3.4.11.6
   H2O + leukotriene A4 -> leukotriene B4  (cytosol)
   Genes: LTA4H or RNPEP
   Evidence: PMID 6490615, 2995393

2. carbonyl reductase (NADPH) (leukotriene B4, NAD+), EC 1.1.1.184
   leukotriene B4 + NAD+ -> 12-keto-LTB4 + H+ + NADH  (cytosol)
   Genes: DHRS4 or CBR1 or CBR3
   Evidence: PMID 9862787, 11368003, 9799565

3. leukotriene-B4 20-monooxygenase (12-keto-LTB4), EC 1.14.14.94
   12-keto-LTB4 + H+ + NADPH + O2 -> 12-oxo-20-hydroxy-LTB4 + H2O + NADP+  (cytosol)
   Genes: CYP4F11 or CYP4F22 or CYP4F2 or CYP4F8 or CYP4F3
   Evidence: PMID 9799565, 9862787, 11368003

4. leukotriene-B4 20-monooxygenase (12-oxo-20-hydroxy-LTB4), EC 1.14.14.94
   12-oxo-20-hydroxy-LTB4 + H+ + NADPH + O2 -> 12-oxo-20-dihydroxy-LTB4 + H2O + NADP+  (cytosol)
   Genes: CYP4F11 or CYP4F22 or CYP4F2 or CYP4F8 or CYP4F3
   Evidence: PMID 9799565, 9862787, 11368003

5. leukotriene-B4 20-monooxygenase (12-oxo-20-dihydroxy-LTB4), EC 1.14.14.94
   12-oxo-20-dihydroxy-LTB4 + H+ + NADPH + O2 -> 12-oxo-20-trihydroxy-LTB4 + H2O + NADP+  (cytosol)
   Genes: CYP4F11 or CYP4F22 or CYP4F2 or CYP4F8 or CYP4F3
   Evidence: PMID 9799565, 9862787, 11368003

6. 12-oxo-20-carboxy-LTB4 hydrolysis
   12-oxo-20-carboxy-LTB4 + H+ + H2O <-> 12-oxo-20-trihydroxy-LTB4  (cytosol)
   Evidence: PMID 9799565, 9862787, 11368003

7. 12,20-dioxo-LTB4 hydrolysis
   12,20-dioxo-LTB4 + H2O <-> 12-oxo-20-dihydroxy-LTB4  (cytosol)
   Evidence: PMID 9799565, 9862787, 11368003

8. glutathione transferase (12-keto-LTB4), EC 2.5.1.18
   12-keto-LTB4 + GSH <-> 12-oxo-c-LTB3  (cytosol)
   Genes: MGST1 or GSTO2 or GSTP1 or MGST2 or GSTZ1 or GSTT2B or GSTM1 or GSTM5 or GSTM3 or MGST3 or GSTO1 or HPGDS or GSTM4 or GSTA4 or GSTA3 or GSTA5 or GSTK1 or GSTM2 or GSTA1 or GSTA2
   Evidence: PMID 8244977

9. carbonyl reductase (NADPH) (10,11-dihydro-12R-hydroxy-LTC4), EC 1.1.1.184
   10,11-dihydro-12R-hydroxy-LTC4 + NADP+ <-> 12-oxo-c-LTB3 + H+ + NADPH  (cytosol)
   Genes: DHRS4 or CBR1 or CBR3
   Evidence: PMID 8244977

10. 12-keto-LTB4 reduction, EC 1.3.1.-
   12-keto-LTB4 + H+ + NADH -> 10,11-dihydro-12-oxo-LTB4 + NAD+  (cytosol)
   Genes: PTGR1 or HSD17B12 or TECRL
   Evidence: PMID 9862787, 8244977

11. carbonyl reductase (NADPH) (10,11-dihydro-12-oxo-LTB4), EC 1.1.1.184
   10,11-dihydro-12-oxo-LTB4 + H+ + NADPH -> 10,11-dihydro-LTB4 + NADP+  (cytosol)
   Genes: DHRS4 or CBR1 or CBR3
   Evidence: PMID 9862787, 8244977

12. leukotriene-B4 20-monooxygenase (10,11-dihydro-LTB4), EC 1.14.14.94
   10,11-dihydro-LTB4 + H+ + NADPH + O2 -> 20-OH-10,11-dihydro-LTB4 + H2O + NADP+  (cytosol)
   Genes: CYP4F11 or CYP4F22 or CYP4F2 or CYP4F8 or CYP4F3
   Evidence: PMID 9862787, 8244977

13. leukotriene-B4 20-monooxygenase (20-OH-10,11-dihydro-LTB4), EC 1.14.14.94
   20-OH-10,11-dihydro-LTB4 + H+ + NADPH + O2 -> 10,11-dihydro-20-dihydroxy-LTB4 + H2O + NADP+  (cytosol)
   Genes: CYP4F11 or CYP4F22 or CYP4F2 or CYP4F8 or CYP4F3
   Evidence: PMID 9862787, 8244977

14. leukotriene-B4 20-monooxygenase (10,11-dihydro-20-dihydroxy-LTB4), EC 1.14.14.94
   10,11-dihydro-20-dihydroxy-LTB4 + H+ + NADPH + O2 -> 10,11-dihydro-20-trihydroxy-LTB4 + H2O + NADP+  (cytosol)
   Genes: CYP4F11 or CYP4F22 or CYP4F2 or CYP4F8 or CYP4F3
   Evidence: PMID 9862787, 8244977

15. 10,11-dihydro-20-trihydroxy-LTB4 to 20-COOH-10,11-dihydro-LTB4 conversion
   10,11-dihydro-20-trihydroxy-LTB4 <-> 20-COOH-10,11-dihydro-LTB4 + H+ + H2O  (cytosol)

16. carbonyl reductase (NADPH) (20-COOH-10,11-dihydro-LTB4), EC 1.1.1.184
   20-COOH-10,11-dihydro-LTB4 + NADP+ -> 20-COOH-LTB4 + H+ + NADPH  (cytosol)
   Genes: DHRS4 or CBR1 or CBR3
   Evidence: PMID 9862787, 8847485

17. aldehyde dehydrogenase (NAD(+)) (20-COOH-LTB4), EC 1.2.1.3
   20-COOH-LTB4 + 2 H+ + NADH <-> 20-oxo-LTB4 + H2O + NAD+  (cytosol)
   Genes: ALDH3A2 or ALDH2 or ALDH1B1 or ALDH9A1 or ALDH7A1
   Evidence: PMID 9799565, 9862787, 11368003

18. alcohol dehydrogenase (20-OH-LTB4), EC 1.1.1.1
   20-OH-LTB4 + NAD+ <-> 20-oxo-LTB4 + H+ + NADH  (cytosol)
   Genes: ADHFE1 or ADH6 or ADH1A or ADH7 or ADH5 or ADH4 or ADH1C
   Evidence: PMID 9862787, 11368003, 9799565

19. long-chain-fatty-acid-CoA ligase (20-COOH-LTB4), EC 6.2.1.3
   20-COOH-LTB4 + ATP + CoA -> 20-CoA-20-oxo-LTB4 + AMP + PPi  (cytosol)
   Genes: ACSL4 or ACSBG1 or ACSL3 or ACSBG2 or SLC27A2 or ACSL1 or ACSL6 or ACSL5
   Evidence: PMID 9784915

20. long-chain-fatty-acid-CoA ligase (10,11-dihydro-LTB4), EC 6.2.1.3
   10,11-dihydro-LTB4 + ATP + CoA -> 10,11-dihydro-LTB4-CoA + AMP + PPi  (cytosol)
   Genes: ACSL4 or ACSBG1 or ACSL3 or ACSBG2 or SLC27A2 or ACSL1 or ACSL6 or ACSL5
   Evidence: PMID 9784915

21. 10,11-dihydro-12-epi-LTB4 to 10,11-dihydro-LTB4 conversion
   10,11-dihydro-12-epi-LTB4 <-> 10,11-dihydro-LTB4  (cytosol)
   Evidence: PMID 9862787, 8244977

22. carbonyl reductase (NADPH) (10,11-dihydro-12-epi-LTB4), EC 1.1.1.184
   10,11-dihydro-12-epi-LTB4 + NADP+ <-> 10,11-dihydro-12-oxo-LTB4 + H+ + NADPH  (cytosol)
   Genes: DHRS4 or CBR1 or CBR3

23. cytochrome P450 (leukotriene B4), EC 1.14.14.94
   H+ + leukotriene B4 + NADPH + O2 -> 20-OH-LTB4 + H2O + NADP+  (cytosol)
   Genes: CYP4F11 or CYP4F22 or CYP4F2 or CYP4F8 or CYP4F3

24. cytochrome P450 (20-OH-LTB4), EC 1.14.14.94
   20-OH-LTB4 + H+ + NADPH + O2 -> 20-dihydroxy-LTB4 + H2O + NADP+  (cytosol)
   Genes: CYP4F11 or CYP4F22 or CYP4F2 or CYP4F8 or CYP4F3
   Evidence: PMID 9799565, 9862787, 11368003

25. leukotriene-B4 20-monooxygenase (20-dihydroxy-LTB4), EC 1.14.14.94
   20-dihydroxy-LTB4 + H+ + NADPH + O2 -> 20-trihydroxy-LTB4 + H2O + NADP+  (cytosol)
   Genes: CYP4F11 or CYP4F22 or CYP4F2 or CYP4F8 or CYP4F3
   Evidence: PMID 9799565, 9862787, 11368003

26. leukotriene C4 synthase (leukotriene A4), EC 4.4.1.20
   GSH + leukotriene A4 -> leukotriene C4  (cytosol)
   Genes: LTC4S
   Evidence: PMID 8052639, 7937884

27. leukotriene-C4 hydrolase, EC 2.3.2.2
   H2O + leukotriene C4 -> glutamate + LTD4  (cytosol)
   Genes: GGT5 or GGT1 or GGTLC2 or GGT7 or GGT6 or GGTLC3
   Evidence: PMID 1968061

28. gamma-glutamyltransferase (leukotriene C4), EC 2.3.2.2
   H+ + leukotriene C4 -> 5-L-gamma-glutamyl + LTD4  (extracellular)
   Genes: GGT5 or GGT1 or GGTLC2 or GGT7 or GGTLC1 or GGT6
   Evidence: PMID 6122208

29. membrane dipeptidase (LTD4), EC 3.4.13.19
   H2O + LTD4 -> glycine + leukotriene E4  (extracellular)
   Genes: DPEP1 or DPEP2
   Evidence: PMID 3563417, 6293969

30. N-acetyl-LTE4 to leukotriene E4 conversion, EC 2.3.1.-
   CoA + H+ + N-acetyl-LTE4 <-> acetyl-CoA + leukotriene E4  (cytosol)
   Genes: LPCAT2 or NAT14 or SH3GLB1 or ZDHHC8 or NAA10 or ZDHHC15 or ZDHHC2 or NAT9 or NAA40 or LPCAT3 or NAA60 or MBOAT7 or PLAAT2 or ZDHHC4 or ESCO1 or LPCAT1 or ZDHHC7 or ZDHHC5 or ZDHHC1 or ZDHHC12 or ZDHHC3 or NAT16 or ESCO2 or LCLAT1 or ZDHHC14 or ZDHHC21 or ZDHHC13 or MBOAT4 or SATL1 or ZDHHC9 or ZDHHC11 or ZDHHC11B
   Evidence: PMID 9870464, 9755286, 10833489, 9526099

31. leukotriene E4 to 11-trans-LTE4 conversion
   H+ + leukotriene E4 -> 11-trans-LTE4  (cytosol)

32. N-acetyl-LTE4 to leukotriene E4 conversion, EC 2.3.1.-
   CoA + H+ + N-acetyl-LTE4 <-> acetyl-CoA + leukotriene E4  (nucleus)
   Genes: ZDHHC6 or LPCAT2 or NAT14 or SH3GLB1 or ZDHHC8 or NAA10 or PORCN or ZDHHC15 or PLA2G15 or ZDHHC2 or NAA60 or PLAAT2 or ESCO1 or MBOAT2 or NAT8 or LPCAT1 or ZDHHC7 or ZDHHC1 or ZDHHC3 or ZDHHC19 or NAT16 or MBOAT1 or ZDHHC24 or ZDHHC14 or ZDHHC21 or ZDHHC13 or ZDHHC22 or SATL1 or ZDHHC17 or ZDHHC9 or ZDHHC11 or ZDHHC11B or NAA80
   Evidence: PMID 9870464, 9755286, 10833489, 9526099

33. leukotriene A4 hydrolysis
   H2O + leukotriene A4 -> 12-epi-LTB4  (cytosol)

34. arachidonate 12-lipoxygenase (5,6-epoxytetraene), EC 1.13.11.31, 1.13.11.34
   H+ + leukotriene A4 + NADPH + O2 -> 5,6-epoxytetraene + H2O + NADP+  (cytosol)
   Genes: ALOX5 or ALOX12
   Evidence: PMID 10224163, 9870464, 11323741

35. arachidonate 12-lipoxygenase (leukotriene A4), EC 1.13.11.31, 1.13.11.34
   H+ + leukotriene A4 + NADPH + O2 -> 5,6-epoxytetraene + H2O + NADP+  (nucleus)
   Genes: ALOX5 or ALOX12
   Evidence: PMID 10224163, 9870464, 11323741

36. 15-hydroxyprostaglandin dehydrogenase (15-oxo-lipoxin A4), EC 1.1.1.141
   15-oxo-lipoxin A4 + H+ + NADH <-> lipoxin A4 + NAD+  (cytosol)
   Genes: HPGD

37. 13,14-dihydro-15-oxo-lipoxin A4 oxidation, EC 1.1.1.-
   15-oxo-lipoxin A4 + H+ + NADPH -> 13,14-dihydro-15-oxo-lipoxin A4 + NADP+  (cytosol)
   Genes: HSD3B7 or DHRS2 or HTATIP2 or MDH1B or RDH12 or CBR4 or CTBP1 or BDH2 or HSD11B1L or SDR9C7 or SDR16C5 or SDR42E2 or SDR42E1 or WWOX or AKR1C1 or ADH5 or AKR1B10 or HSD17B11 or AKR1C4 or HSD17B8 or AKR1B15 or RDH14
   Evidence: PMID 10837478

38. 15-hydroxyprostaglandin dehydrogenase (13,14-dihydro-15-oxo-lipoxin A4), EC 1.1.1.141
   13,14-dihydro-15-oxo-lipoxin A4 + H+ + NADPH <-> 13,14-dihydro-lipoxin A4 + NADP+  (cytosol)
   Genes: HPGD

39. carbonyl reductase (NADPH) (leukotriene B4, NAD+), EC 1.1.1.184
   leukotriene B4 + NAD+ -> 12-keto-LTB4 + H+ + NADH  (mitochondria)
   Genes: DHRS4 or CBR3
   Evidence: PMID 9862787, 11368003, 9799565

40. glutathione transferase (12-keto-LTB4), EC 2.5.1.18
   12-keto-LTB4 + GSH <-> 12-oxo-c-LTB3  (mitochondria)
   Genes: MGST1 or GSTO2 or GSTP1 or MGST2 or GSTZ1 or GSTT2B or GSTM1 or GSTM5 or GSTM3 or MGST3 or PTGES or GSTO1 or HPGDS or GSTM4 or GSTA4 or GSTA3 or GSTA5 or GSTK1 or GSTM2 or GSTA1 or GSTA2
   Evidence: PMID 8244977

41. carbonyl reductase (NADPH) (10,11-dihydro-12R-hydroxy-LTC4), EC 1.1.1.184
   10,11-dihydro-12R-hydroxy-LTC4 + NADP+ <-> 12-oxo-c-LTB3 + H+ + NADPH  (mitochondria)
   Genes: DHRS4 or CBR1 or CBR3
   Evidence: PMID 8244977

42. 12-keto-LTB4 reduction, EC 1.3.1.-
   12-keto-LTB4 + H+ + NADH -> 10,11-dihydro-12-oxo-LTB4 + NAD+  (mitochondria)
   Genes: PTGR1 or HSD17B12 or TECRL
   Evidence: PMID 9862787, 8244977

43. carbonyl reductase (NADPH) (10,11-dihydro-12-oxo-LTB4), EC 1.1.1.184
   10,11-dihydro-12-oxo-LTB4 + H+ + NADPH -> 10,11-dihydro-LTB4 + NADP+  (mitochondria)
   Genes: DHRS4 or CBR1 or CBR3
   Evidence: PMID 9862787, 8244977

44. long-chain-fatty-acid-CoA ligase (10,11-dihydro-LTB4), EC 6.2.1.3
   10,11-dihydro-LTB4 + ATP + CoA -> 10,11-dihydro-LTB4-CoA + AMP + PPi  (mitochondria)
   Genes: ACSL4 or ACSBG1 or ACSL3 or ACSBG2 or SLC27A2 or ACSL1 or ACSL6 or ACSL5
   Evidence: PMID 9784915

45. acyl-CoA oxidase (10,11-dihydro-LTB4-CoA, O2), EC 1.3.3.6
   10,11-dihydro-LTB4-CoA + O2 -> 5(S),12(R)-dihydroxy-eicosa-2,8-trans-6,14-cis-tetraenoyl-CoA + H2O2  (mitochondria)
   Genes: ACADVL or ACADL or ACAD9
   Evidence: PMID 11368003, 9862787

46. hydroxyacyl-CoA dehydrogenase trifunctional multienzyme complex (5(S),12(R)-dihydroxy-eicosa-2,8-trans-6,14-cis-tetraenoyl-CoA), EC 4.2.1.17
   5(S),12(R)-dihydroxy-eicosa-2,8-trans-6,14-cis-tetraenoyl-CoA + H2O -> 3(S),5(S),12(R)-trihydroxy-eicosa-8-trans-6,14-cis-trienoyl-CoA  (mitochondria)
   Genes: HADHA
   Evidence: PMID 11368003, 9862787

47. 3-hydroxyacyl-CoA dehydrogenase (3(S),5(S),12(R)-trihydroxy-eicosa-8-trans-6,14-cis-trienoyl-CoA), EC 1.1.1.35, 1.1.1.211
   3(S),5(S),12(R)-trihydroxy-eicosa-8-trans-6,14-cis-trienoyl-CoA + NAD+ -> 3-oxo-5(S),12(R)-dihydroxy-eicosa-8-trans-6,14-cis-trienoyl-CoA + H+ + NADH  (mitochondria)
   Genes: HADHA and HADHB
   Evidence: PMID 11368003, 9862787

48. acetyl-CoA C-acyltransferase (3-oxo-5(S),12(R)-dihydroxy-eicosa-8-trans-6,14-cis-trienoyl-CoA), EC 2.3.1.16, 1.1.1.211
   3-oxo-5(S),12(R)-dihydroxy-eicosa-8-trans-6,14-cis-trienoyl-CoA + CoA -> 3(S),10(R)-OH-octadeca-6-trans-4,12-cis-trienoyl-CoA + acetyl-CoA  (mitochondria)
   Genes: HADHA and HADHB
   Evidence: PMID 9862787, 11368003

49. palmitoyl-CoA hydrolase (3(S),10(R)-OH-octadeca-6-trans-4,12-cis-trienoyl-CoA), EC 3.1.2.2
   3(S),10(R)-OH-octadeca-6-trans-4,12-cis-trienoyl-CoA + H2O -> 3(S),10(R)-OH-octadeca-6-trans-4,12-cis-trienoate + CoA + H+  (mitochondria)
   Genes: ACOT7 or ACOT2 or BAAT or ACOT4 or ACOT1
   Evidence: PMID 11673457

50. carbonyl reductase (NADPH) (10,11-dihydro-12-epi-LTB4), EC 1.1.1.184
   10,11-dihydro-12-epi-LTB4 + NADP+ <-> 10,11-dihydro-12-oxo-LTB4 + H+ + NADPH  (mitochondria)
   Genes: DHRS4 or CBR1 or CBR3

51. carbonyl reductase (NADPH) (leukotriene B4, NADP+), EC 1.1.1.184
   leukotriene B4 + NADP+ -> 12-keto-LTB4 + H+ + NADPH  (mitochondria)
   Genes: DHRS4 or CBR1 or CBR3
   Evidence: PMID 7929234, 1326548

52. carbonyl reductase (NADPH) (leukotriene B4, NAD+), EC 1.1.1.184
   leukotriene B4 + NAD+ -> 12-keto-LTB4 + H+ + NADH  (endoplasmic reticulum)
   Genes: DHRS4 or CBR3
   Evidence: PMID 9862787, 11368003, 9799565

53. leukotriene-B4 20-monooxygenase (12-keto-LTB4), EC 1.14.14.94
   12-keto-LTB4 + H+ + NADPH + O2 -> 12-oxo-20-hydroxy-LTB4 + H2O + NADP+  (endoplasmic reticulum)
   Genes: CYP4F11 or CYP4F22 or CYP4F2 or CYP4F8 or CYP4F3
   Evidence: PMID 9799565, 9862787, 11368003

54. leukotriene-B4 20-monooxygenase (12-oxo-20-hydroxy-LTB4), EC 1.14.14.94
   12-oxo-20-hydroxy-LTB4 + H+ + NADPH + O2 -> 12-oxo-20-dihydroxy-LTB4 + H2O + NADP+  (endoplasmic reticulum)
   Genes: CYP4F11 or CYP4F22 or CYP4F2 or CYP4F8 or CYP4F3
   Evidence: PMID 9799565, 9862787, 11368003

55. leukotriene-B4 20-monooxygenase (12-oxo-20-dihydroxy-LTB4), EC 1.14.14.94
   12-oxo-20-dihydroxy-LTB4 + H+ + NADPH + O2 -> 12-oxo-20-trihydroxy-LTB4 + H2O + NADP+  (endoplasmic reticulum)
   Genes: CYP4F11 or CYP4F22 or CYP4F2 or CYP4F8 or CYP4F3
   Evidence: PMID 9799565, 9862787, 11368003

56. 12-oxo-20-carboxy-LTB4 hydrolysis
   12-oxo-20-carboxy-LTB4 + H+ + H2O <-> 12-oxo-20-trihydroxy-LTB4  (endoplasmic reticulum)
   Evidence: PMID 9799565, 9862787, 11368003

57. glutathione transferase (12-keto-LTB4), EC 2.5.1.18
   12-keto-LTB4 + GSH <-> 12-oxo-c-LTB3  (endoplasmic reticulum)
   Genes: MGST1 or GSTO2 or GSTP1 or MGST2 or GSTZ1 or GSTT2B or GSTM1 or GSTM5 or GSTM3 or MGST3 or PTGES or GSTO1 or HPGDS or GSTM4 or GSTA4 or GSTA3 or GSTA5 or GSTK1 or GSTM2 or GSTA1 or GSTA2
   Evidence: PMID 8244977

58. carbonyl reductase (NADPH) (leukotriene B4, NADP+), EC 1.1.1.184
   leukotriene B4 + NADP+ -> 12-keto-LTB4 + H+ + NADPH  (peroxisome)
   Genes: DHRS4 or CBR1 or CBR3
   Evidence: PMID 7929234, 1326548

59. glutathione transferase (12-keto-LTB4), EC 2.5.1.18
   12-keto-LTB4 + GSH <-> 12-oxo-c-LTB3  (peroxisome)
   Genes: MGST1 or GSTO2 or GSTP1 or MGST2 or GSTZ1 or GSTT2B or GSTM1 or GSTM5 or GSTM3 or MGST3 or PTGES or GSTO1 or HPGDS or GSTM4 or GSTA4 or GSTA3 or GSTA5 or GSTK1 or GSTM2 or GSTA1 or GSTA2
   Evidence: PMID 8244977

60. carbonyl reductase (NADPH) (10,11-dihydro-12R-hydroxy-LTC4), EC 1.1.1.184
   10,11-dihydro-12R-hydroxy-LTC4 + NADP+ <-> 12-oxo-c-LTB3 + H+ + NADPH  (peroxisome)
   Genes: DHRS4 or CBR1 or CBR3
   Evidence: PMID 8244977

61. 12-keto-LTB4 reduction, EC 1.3.1.-
   12-keto-LTB4 + H+ + NADH -> 10,11-dihydro-12-oxo-LTB4 + NAD+  (peroxisome)
   Genes: PTGR1 or HSD17B12 or TECRL
   Evidence: PMID 9862787, 8244977

62. carbonyl reductase (NADPH) (10,11-dihydro-12-oxo-LTB4), EC 1.1.1.184
   10,11-dihydro-12-oxo-LTB4 + H+ + NADPH -> 10,11-dihydro-LTB4 + NADP+  (peroxisome)
   Genes: DHRS4 or CBR1 or CBR3
   Evidence: PMID 9862787, 8244977

63. long-chain-fatty-acid-CoA ligase (10,11-dihydro-LTB4), EC 6.2.1.3
   10,11-dihydro-LTB4 + ATP + CoA -> 10,11-dihydro-LTB4-CoA + AMP + PPi  (peroxisome)
   Genes: ACSL4 or ACSBG1 or ACSL3 or ACSBG2 or SLC27A2 or ACSL1 or ACSL6 or ACSL5
   Evidence: PMID 9784915

64. acyl-CoA oxidase (10,11-dihydro-LTB4-CoA, FAD), EC 1.3.3.6
   10,11-dihydro-LTB4-CoA + FAD -> 5(S),12(R)-dihydroxy-eicosa-2,8-trans-6,14-cis-tetraenoyl-CoA + FADH2  (peroxisome)
   Genes: ACOX3 or ACOX1
   Evidence: PMID 11368003, 9862787

65. enoyl-CoA hydratase (5(S),12(R)-dihydroxy-eicosa-2,8-trans-6,14-cis-tetraenoyl-CoA), EC 4.2.1.17
   5(S),12(R)-dihydroxy-eicosa-2,8-trans-6,14-cis-tetraenoyl-CoA + H2O -> 3(S),5(S),12(R)-trihydroxy-eicosa-8-trans-6,14-cis-trienoyl-CoA  (peroxisome)
   Genes: HSD17B4
   Evidence: PMID 11368003, 9862787

66. 3-hydroxyacyl-CoA dehydrogenase (3(S),5(S),12(R)-trihydroxy-eicosa-8-trans-6,14-cis-trienoyl-CoA), EC 1.1.1.35, 1.1.1.211
   3(S),5(S),12(R)-trihydroxy-eicosa-8-trans-6,14-cis-trienoyl-CoA + NAD+ -> 3-oxo-5(S),12(R)-dihydroxy-eicosa-8-trans-6,14-cis-trienoyl-CoA + H+ + NADH  (peroxisome)
   Genes: HSD17B4
   Evidence: PMID 11368003, 9862787

67. acetyl-CoA C-acyltransferase (3-oxo-5(S),12(R)-dihydroxy-eicosa-8-trans-6,14-cis-trienoyl-CoA), EC 2.3.1.16
   3-oxo-5(S),12(R)-dihydroxy-eicosa-8-trans-6,14-cis-trienoyl-CoA + CoA -> 3(S),10(R)-OH-octadeca-6-trans-4,12-cis-trienoyl-CoA + acetyl-CoA  (peroxisome)
   Genes: ACAA1 or SCP2
   Evidence: PMID 9862787, 11368003

68. palmitoyl-CoA hydrolase (3(S),10(R)-OH-octadeca-6-trans-4,12-cis-trienoyl-CoA), EC 3.1.2.2
   3(S),10(R)-OH-octadeca-6-trans-4,12-cis-trienoyl-CoA + H2O -> 3(S),10(R)-OH-octadeca-6-trans-4,12-cis-trienoate + CoA + H+  (peroxisome)
   Genes: ACOT7 or ACOT2 or BAAT or ACOT4 or ACOT1
   Evidence: PMID 11673457

69. carbonyl reductase (NADPH) (10,11-dihydro-12-epi-LTB4), EC 1.1.1.184
   10,11-dihydro-12-epi-LTB4 + NADP+ <-> 10,11-dihydro-12-oxo-LTB4 + H+ + NADPH  (peroxisome)
   Genes: DHRS4 or CBR1 or CBR3

70. carbonyl reductase (NADPH) (leukotriene B4, NAD+), EC 1.1.1.184
   leukotriene B4 + NAD+ -> 12-keto-LTB4 + H+ + NADH  (peroxisome)
   Genes: DHRS4 or CBR3
   Evidence: PMID 9862787, 11368003, 9799565

71. carbonyl reductase (NADPH) (12-oxo-10,11-dihydro-20-COOH-LTB4), EC 1.1.1.184
   12-oxo-10,11-dihydro-20-COOH-LTB4 + NADP+ <-> 12-oxo-20-carboxy-LTB4 + H+ + NADPH  (cytosol)
   Genes: DHRS4 or CBR1 or CBR3
   Evidence: PMID 8244977, 9862787

72. carbonyl reductase (NADPH) (12-oxo-10,11-dihydro-20-COOH-LTB4), EC 1.1.1.184
   12-oxo-10,11-dihydro-20-COOH-LTB4 + NADP+ <-> 12-oxo-20-carboxy-LTB4 + H+ + NADPH  (endoplasmic reticulum)
   Genes: DHRS4 or CBR1 or CBR3
   Evidence: PMID 8244977, 9862787

73. cytochrome P450 (leukotriene B4), EC 1.14.14.94
   H+ + leukotriene B4 + NADPH + O2 -> 20-OH-LTB4 + H2O + NADP+  (mitochondria)
   Genes: CYP4F11 or CYP4F22 or CYP4F2 or CYP4F8 or CYP4F3

74. alcohol dehydrogenase (20-OH-LTB4), EC 1.1.1.1
   20-OH-LTB4 + NAD+ <-> 20-oxo-LTB4 + H+ + NADH  (mitochondria)
   Genes: ADHFE1 or ADH6 or ADH1A or ADH7 or ADH5 or ADH4 or ADH1C
   Evidence: PMID 9862787, 11368003, 9799565

75. aldehyde dehydrogenase (NAD(+)) (20-COOH-LTB4), EC 1.2.1.3
   20-oxo-LTB4 + H2O + NAD+ -> 20-COOH-LTB4 + 2 H+ + NADH  (mitochondria)
   Genes: ALDH3A2 or ALDH2 or ALDH1B1 or ALDH9A1 or ALDH7A1
   Evidence: PMID 9799565, 9862787, 11368003

76. 20-COOH-LTB4 oxidation
   20-COOH-LTB4 + CoA + FAD + H2O + NAD+ -> 18-COOH-LTB4 + acetyl-CoA + FADH2 + H+ + NADH  (mitochondria)

77. long-chain-fatty-acid-CoA ligase (20-COOH-LTB4), EC 6.2.1.3
   20-COOH-LTB4 + ATP + CoA -> 20-CoA-20-oxo-LTB4 + AMP + PPi  (mitochondria)
   Genes: ACSL4 or ACSBG1 or ACSL3 or ACSBG2 or SLC27A2 or ACSL1 or ACSL6 or ACSL5
   Evidence: PMID 9784915

78. acyl-CoA oxidase (20-CoA-20-oxo-LTB4, O2), EC 1.3.3.6
   20-CoA-20-oxo-LTB4 + O2 -> (18E)-20-oxo-20-CoA-LTB4 + H2O2  (mitochondria)
   Genes: ACADVL or ACADL or ACAD9
   Evidence: PMID 12054595

79. hydroxyacyl-CoA dehydrogenase trifunctional multienzyme complex ((18E)-20-oxo-20-CoA-LTB4), EC 4.2.1.17
   (18E)-20-oxo-20-CoA-LTB4 + H2O -> 20-CoA-20-oxo-18r-hydroxy-LTB4  (mitochondria)
   Genes: HADHA
   Evidence: PMID 12054595

80. 3-hydroxyacyl-CoA dehydrogenase (20-CoA-20-oxo-18r-hydroxy-LTB4), EC 1.1.1.35, 1.1.1.211
   20-CoA-20-oxo-18r-hydroxy-LTB4 + NAD+ -> 18,20-dioxo-20-CoA-LTB4 + H+ + NADH  (mitochondria)
   Genes: HADHA and HADHB
   Evidence: PMID 12054595

81. acetyl-CoA C-acyltransferase (18,20-dioxo-20-CoA-LTB4), EC 2.3.1.16, 1.1.1.211
   18,20-dioxo-20-CoA-LTB4 + CoA -> 18-CoA-18-oxo-dinor-LTB4 + acetyl-CoA  (mitochondria)
   Genes: HADHA and HADHB
   Evidence: PMID 12054595

82. palmitoyl-CoA hydrolase (18-CoA-18-oxo-dinor-LTB4), EC 3.1.2.2
   18-CoA-18-oxo-dinor-LTB4 + H2O -> CoA + H+ + omega-carboxy-trinor-LTB4  (mitochondria)
   Genes: ACOT7 or ACOT2 or BAAT or ACOT4 or ACOT1
   Evidence: PMID 11673457

83. cytochrome P450 (leukotriene B4), EC 1.14.14.94
   H+ + leukotriene B4 + NADPH + O2 -> 20-OH-LTB4 + H2O + NADP+  (endoplasmic reticulum)
   Genes: CYP4F11 or CYP4F22 or CYP4F2 or CYP4F8 or CYP4F3

84. alcohol dehydrogenase (20-OH-LTB4), EC 1.1.1.1
   20-OH-LTB4 + NAD+ <-> 20-oxo-LTB4 + H+ + NADH  (endoplasmic reticulum)
   Genes: ADH6 or ADH1A or ADH7 or ADH5 or ADH4 or ADH1C
   Evidence: PMID 9862787, 11368003, 9799565

85. aldehyde dehydrogenase (NAD(+)) (20-COOH-LTB4), EC 1.2.1.3
   20-COOH-LTB4 + 2 H+ + NADH <-> 20-oxo-LTB4 + H2O + NAD+  (endoplasmic reticulum)
   Genes: ALDH3A2 or ALDH2 or ALDH1B1 or ALDH9A1 or ALDH7A1
   Evidence: PMID 9799565, 9862787, 11368003

86. 20-dihydroxy-LTB4 to 20-oxo-LTB4 conversion
   20-dihydroxy-LTB4 <-> 20-oxo-LTB4 + H2O  (endoplasmic reticulum)
   Evidence: PMID 9799565, 9862787, 11368003

87. cytochrome P450 (20-OH-LTB4), EC 1.14.14.94
   20-OH-LTB4 + H+ + NADPH + O2 -> 20-dihydroxy-LTB4 + H2O + NADP+  (endoplasmic reticulum)
   Genes: CYP4F11 or CYP4F22 or CYP4F2 or CYP4F8 or CYP4F3
   Evidence: PMID 9799565, 9862787, 11368003

88. leukotriene-B4 20-monooxygenase (20-dihydroxy-LTB4), EC 1.14.14.94
   20-dihydroxy-LTB4 + H+ + NADPH + O2 -> 20-trihydroxy-LTB4 + H2O + NADP+  (endoplasmic reticulum)
   Genes: CYP4F11 or CYP4F22 or CYP4F2 or CYP4F8 or CYP4F3
   Evidence: PMID 9799565, 9862787, 11368003

89. 20-COOH-LTB4 hydrolysis
   20-COOH-LTB4 + H+ + H2O <-> 20-trihydroxy-LTB4  (endoplasmic reticulum)
   Evidence: PMID 9799565, 9862787, 11368003

90. carbonyl reductase (NADPH) (5-oxo-6-trans-LTB4), EC 1.1.1.184
   5-oxo-6-trans-LTB4 + H+ + NADPH <-> 6-trans-LTB4 + NADP+  (cytosol)
   Genes: DHRS4 or CBR1 or CBR3
   Evidence: PMID 9694844

91. carbonyl reductase (NADPH) (5-oxo-6-trans-LTB4), EC 1.1.1.184
   5-oxo-6-trans-LTB4 + H+ + NADPH <-> 6-trans-LTB4 + NADP+  (mitochondria)
   Genes: DHRS4 or CBR1 or CBR3
   Evidence: PMID 9694844

92. carbonyl reductase (NADPH) (5-oxo-6-trans-LTB4), EC 1.1.1.184
   5-oxo-6-trans-LTB4 + H+ + NADPH <-> 6-trans-LTB4 + NADP+  (peroxisome)
   Genes: DHRS4 or CBR1 or CBR3
   Evidence: PMID 9694844